2'-Hydroxydaidzein (cpd01638) in ModelSEED biochemistry

formula C15H9O5, charge -1, mass 270.0; SMILES O=c1c(-c2ccc(O)cc2O)coc2cc([O-])ccc12; InChIKey ZCTNPCRBEWXCGP-UHFFFAOYSA-M

Synonyms: 2',4',7-trihydroxyisoflavone; 3-(2,4-Dihydroxyphenyl)-7-hydroxychromen-4-one; 3-(2,4-dihydroxyphenyl)-4-oxo-4H-chromen-7-olate

KEGG C02495; MetaCyc 2-HYDROXYDAIDZEIN; ChEBI 77800

Formed in:
- NADP + 2'-Hydroxydihydrodaidzein <=> NADPH + 2 H+ + 2'-Hydroxydaidzein (rxn02784, EC 1.3.1.51)
- NADPH + O2 + H+ + Daidzein => H2O + NADP + 2'-Hydroxydaidzein (rxn04458, EC 1.14.13.89)
- 2'-Hydroxydaidzein [inside] <=> 2'-Hydroxydaidzein [outside] (rxn32359)
- O2 + Daidzein + reduced [NADPH--hemoprotein reductase] <=> H2O + H+ + 2'-Hydroxydaidzein + oxidized [NADPH--hemoprotein reductase] (rxn53447)
Consumed in:
- H2O + 2'-Hydroxydaidzein <=> 3 H+ + 3-(2,4-dihydroxyphenyl)-4,7-dihydroxycoumarin (rxn32136)